Uggt1, UDP-glucose glycoprotein glucosyltransferase 1 (Mus musculus)

Lipid-related gene in the LIPID MAPS Proteome Database (LMP006292). Gene ID 320011. UniProt Q6P5E4.

Synonyms: 0910001L17Rik; A930007H10Rik; AA589501; AI414429; AI448372; C820010P03Rik; GT; UGT1; Ugcgl1
Map Location: 1 B 1
Cofactor: Name=Ca(2+); Xref=ChEBI:CHEBI:29108; Evidence= ;
Function: Recognizes glycoproteins with minor folding defects. Reglucosylates single N-glycans near the misfolded part of the protein, thus providing quality control for protein folding in the endoplasmic reticulum. Reglucosylated proteins are recognized by calreticulin for recycling to the endoplasmic reticulum and refolding or degradation (By similarity).
Pathway: Protein modification; protein glycosylation.
Similarity: Belongs to the glycosyltransferase 8 family.
Subcellular Location: Endoplasmic reticulum lumen {ECO:0000250 UniProtKB:Q9NYU2, ECO:0000255 PROSITE- ProRule:PRU10138}. Endoplasmic reticulum-Golgi intermediate compartment .
Subunit: Monomer as well as in a tight complex with SEP15. Interacts with METTL23 (By similarity).
GO function: UDP-glucose:glycoprotein glucosyltransferase activity (ISS); unfolded protein binding (ISS)
GO process: protein glycosylation (IEA)
GO component: endoplasmic reticulum-Golgi intermediate compartment (ISS); endoplasmic reticulum lumen (ISS); extracellular vesicular exosome (IEA)
Domains: Nucleotide-diphospho-sugar transferases; UDP-glucose:Glycoprotein Glucosyltransferase